BioModels MODEL2207280001: Pinto2022 - Hybrid SBML/ANN model (part 2 of 2)

This model picks up an already published mechanistic model by Chassagnole et al. (2001) for the threonine synthesis pathway model of E. coli and turns it into a hybrid model with a deep neural network, fully compatible with the SBML format

- vhkr = w95 * tanh(w61 * tanh(w1 * adp / 5 + w6 * asa / 0.1 + w11 * asp / 3 + w16 * aspp / 0.01 + w21 * atp / 15 + w26 * hs / 0.3 + w31 * hsp / 0.15 + w36 * nadp / 2 + w41 * nadph / 3 + w46 * phos / 5 + w51 * thr / 3 + w56) + w66 * tanh(w2 * adp / 5 + w7 * asa / 0.1 + w12 * asp / 3 + w17 * aspp / 0.01 + w22 * atp / 15 + w27 * hs / 0.3 + w32 * hsp / 0.15 + w37 * nadp / 2 + w42 * nadph / 3 + w47 * phos / 5 + w52 * thr / 3 + w57) + w71 * tanh(w3 * adp / 5 + w8 * asa / 0.1 + w13 * asp / 3 + w18 * aspp / 0.01 + w23 * atp / 15 + w28 * hs / 0.3 + w33 * hsp / 0.15 + w38 * nadp / 2 + w43 * nadph / 3 + w48 * phos / 5 + w53 * thr / 3 + w58) + w76 * tanh(w4 * adp / 5 + w9 * asa / 0.1 + w14 * asp / 3 + w19 * aspp / 0.01 + w24 * atp / 15 + w29 * hs / 0.3 + w34 * hsp / 0.15 + w39 * nadp / 2 + w44 * nadph / 3 + w49 * phos / 5 + w54 * thr / 3 + w59) + w81 * tanh(w5 * adp / 5 + w10 * asa / 0.1 + w15 * asp / 3 + w20 * aspp / 0.01 + w25 * atp / 15 + w30 * hs / 0.3 + w35 * hsp / 0.15 + w40 * nadp / 2 + w45 * nadph / 3 + w50 * phos / 5 + w55 * thr / 3 + w60) + w86) + w102 * tanh(w62 * tanh(w1 * adp / 5 + w6 * asa / 0.1 + w11 * asp / 3 + w16 * aspp / 0.01 + w21 * atp / 15 + w26 * hs / 0.3 + w31 * hsp / 0.15 + w36 * nadp / 2 + w41 * nadph / 3 + w46 * phos / 5 + w51 * thr / 3 + w56) + w67 * tanh(w2 * adp / 5 + w7 * asa / 0.1 + w12 * asp / 3 + w17 * aspp / 0.01 + w22 * atp / 15 + w27 * hs / 0.3 + w32 * hsp / 0.15 + w37 * nadp / 2 + w42 * nadph / 3 + w47 * phos / 5 + w52 * thr / 3 + w57) + w72 * tanh(w3 * adp / 5 + w8 * asa / 0.1 + w13 * asp / 3 + w18 * aspp / 0.01 + w23 * atp / 15 + w28 * hs / 0.3 + w33 * hsp / 0.15 + w38 * nadp / 2 + w43 * nadph / 3 + w48 * phos / 5 + w53 * thr / 3 + w58) + w77 * tanh(w4 * adp / 5 + w9 * asa / 0.1 + w14 * asp / 3 + w19 * aspp / 0.01 + w24 * atp / 15 + w29 * hs / 0.3 + w34 * hsp / 0.15 + w39 * nadp / 2 + w44 * nadph / 3 + w49 * phos / 5 + w54 * thr / 3 + w59) + w82 * tanh(w5 * adp / 5 + w10 * asa / 0.1 + w15 * asp / 3 + w20 * aspp / 0.01 + w25 * atp / 15 + w30 * hs / 0.3 + w35 * hsp / 0.15 + w40 * nadp / 2 + w45 * nadph / 3 + w50 * phos / 5 + w55 * thr / 3 + w60) + w87) + w109 * tanh(w63 * tanh(w1 * adp / 5 + w6 * asa / 0.1 + w11 * asp / 3 + w16 * aspp / 0.01 + w21 * atp / 15 + w26 * hs / 0.3 + w31 * hsp / 0.15 + w36 * nadp / 2 + w41 * nadph / 3 + w46 * phos / 5 + w51 * thr / 3 + w56) + w68 * tanh(w2 * adp / 5 + w7 * asa / 0.1 + w12 * asp / 3 + w17 * aspp / 0.01 + w22 * atp / 15 + w27 * hs / 0.3 + w32 * hsp / 0.15 + w37 * nadp / 2 + w42 * nadph / 3 + w47 * phos / 5 + w52 * thr / 3 + w57) + w73 * tanh(w3 * adp / 5 + w8 * asa / 0.1 + w13 * asp / 3 + w18 * aspp / 0.01 + w23 * atp / 15 + w28 * hs / 0.3 + w33 * hsp / 0.15 + w38 * nadp / 2 + w43 * nadph / 3 + w48 * phos / 5 + w53 * thr / 3 + w58) + w78 * tanh(w4 * adp / 5 + w9 * asa / 0.1 + w14 * asp / 3 + w19 * aspp / 0.01 + w24 * atp / 15 + w29 * hs / 0.3 + w34 * hsp / 0.15 + w39 * nadp / 2 + w44 * nadph / 3 + w49 * phos / 5 + w54 * thr / 3 + w59) + w83 * tanh(w5 * adp / 5 + w10 * asa / 0.1 + w15 * asp / 3 + w20 * aspp / 0.01 + w25 * atp / 15 + w30 * hs / 0.3 + w35 * hsp / 0.15 + w40 * nadp / 2 + w45 * nadph / 3 + w50 * phos / 5 + w55 * thr / 3 + w60) + w88) + w116 * tanh(w64 * tanh(w1 * adp / 5 + w6 * asa / 0.1 + w11 * asp / 3 + w16 * aspp / 0.01 + w21 * atp / 15 + w26 * hs / 0.3 + w31 * hsp / 0.15 + w36 * nadp / 2 + w41 * nadph / 3 + w46 * phos / 5 + w51 * thr / 3 + w56) + w69 * tanh(w2 * adp / 5 + w7 * asa / 0.1 + w12 * asp / 3 + w17 * aspp / 0.01 + w22 * atp / 15 + w27 * hs / 0.3 + w32 * hsp / 0.15 + w37 * nadp / 2 + w42 * nadph / 3 + w47 * phos / 5 + w52 * thr / 3 + w57) + w74 * tanh(w3 * adp / 5 + w8 * asa / 0.1 + w13 * asp / 3 + w18 * aspp / 0.01 + w23 * atp / 15 + w28 * hs / 0.3 + w33 * hsp / 0.15 + w38 * nadp / 2 + w43 * nadph / 3 + w48 * phos / 5 + w53 * thr / 3 + w58) + w79 * tanh(w4 * adp / 5 + w9 * asa / 0.1 + w14 * asp / 3 + w19 * aspp / 0.01 + w24 * atp / 15 + w29 * hs / 0.3 + w34 * hsp / 0.15 + w39 * nadp / 2 + w44 * nadph / 3 + w49 * phos / 5 + w54 * thr / 3 + w59) + w84 * tanh(w5 * adp / 5 + w10 * asa / 0.1 + w15 * asp / 3 + w20 * aspp / 0.01 + w25 * atp / 15 + w30 * hs / 0.3 + w35 * hsp / 0.15 + w40 * nadp / 2 + w45 * nadph / 3 + w50 * phos / 5 + w55 * thr / 3 + w60) + w89) + w123 * tanh(w65 * tanh(w1 * adp / 5 + w6 * asa / 0.1 + w11 * asp / 3 + w16 * aspp / 0.01 + w21 * atp / 15 + w26 * hs / 0.3 + w31 * hsp / 0.15 + w36 * nadp / 2 + w41 * nadph / 3 + w46 * phos / 5 + w51 * thr / 3 + w56) + w70 * tanh(w2 * adp / 5 + w7 * asa / 0.1 + w12 * asp / 3 + w17 * aspp / 0.01 + w22 * atp / 15 + w27 * hs / 0.3 + w32 * hsp / 0.15 + w37 * nadp / 2 + w42 * nadph / 3 + w47 * phos / 5 + w52 * thr / 3 + w57) + w75 * tanh(w3 * adp / 5 + w8 * asa / 0.1 + w13 * asp / 3 + w18 * aspp / 0.01 + w23 * atp / 15 + w28 * hs / 0.3 + w33 * hsp / 0.15 + w38 * nadp / 2 + w43 * nadph / 3 + w48 * phos / 5 + w53 * thr / 3 + w58) + w80 * tanh(w4 * adp / 5 + w9 * asa / 0.1 + w14 * asp / 3 + w19 * aspp / 0.01 + w24 * atp / 15 + w29 * hs / 0.3 + w34 * hsp / 0.15 + w39 * nadp / 2 + w44 * nadph / 3 + w49 * phos / 5 + w54 * thr / 3 + w59) + w85 * tanh(w5 * adp / 5 + w10 * asa / 0.1 + w15 * asp / 3 + w20 * aspp / 0.01 + w25 * atp / 15 + w30 * hs / 0.3 + w35 * hsp / 0.15 + w40 * nadp / 2 + w45 * nadph / 3 + w50 * phos / 5 + w55 * thr / 3 + w60) + w90) + w130
- vnadph_endor = w96 * tanh(w61 * tanh(w1 * adp / 5 + w6 * asa / 0.1 + w11 * asp / 3 + w16 * aspp / 0.01 + w21 * atp / 15 + w26 * hs / 0.3 + w31 * hsp / 0.15 + w36 * nadp / 2 + w41 * nadph / 3 + w46 * phos / 5 + w51 * thr / 3 + w56) + w66 * tanh(w2 * adp / 5 + w7 * asa / 0.1 + w12 * asp / 3 + w17 * aspp / 0.01 + w22 * atp / 15 + w27 * hs / 0.3 + w32 * hsp / 0.15 + w37 * nadp / 2 + w42 * nadph / 3 + w47 * phos / 5 + w52 * thr / 3 + w57) + w71 * tanh(w3 * adp / 5 + w8 * asa / 0.1 + w13 * asp / 3 + w18 * aspp / 0.01 + w23 * atp / 15 + w28 * hs / 0.3 + w33 * hsp / 0.15 + w38 * nadp / 2 + w43 * nadph / 3 + w48 * phos / 5 + w53 * thr / 3 + w58) + w76 * tanh(w4 * adp / 5 + w9 * asa / 0.1 + w14 * asp / 3 + w19 * aspp / 0.01 + w24 * atp / 15 + w29 * hs / 0.3 + w34 * hsp / 0.15 + w39 * nadp / 2 + w44 * nadph / 3 + w49 * phos / 5 + w54 * thr / 3 + w59) + w81 * tanh(w5 * adp / 5 + w10 * asa / 0.1 + w15 * asp / 3 + w20 * aspp / 0.01 + w25 * atp / 15 + w30 * hs / 0.3 + w35 * hsp / 0.15 + w40 * nadp / 2 + w45 * nadph / 3 + w50 * phos / 5 + w55 * thr / 3 + w60) + w86) + w103 * tanh(w62 * tanh(w1 * adp / 5 + w6 * asa / 0.1 + w11 * asp / 3 + w16 * aspp / 0.01 + w21 * atp / 15 + w26 * hs / 0.3 + w31 * hsp / 0.15 + w36 * nadp / 2 + w41 * nadph / 3 + w46 * phos / 5 + w51 * thr / 3 + w56) + w67 * tanh(w2 * adp / 5 + w7 * asa / 0.1 + w12 * asp / 3 + w17 * aspp / 0.01 + w22 * atp / 15 + w27 * hs / 0.3 + w32 * hsp / 0.15 + w37 * nadp / 2 + w42 * nadph / 3 + w47 * phos / 5 + w52 * thr / 3 + w57) + w72 * tanh(w3 * adp / 5 + w8 * asa / 0.1 + w13 * asp / 3 + w18 * aspp / 0.01 + w23 * atp / 15 + w28 * hs / 0.3 + w33 * hsp / 0.15 + w38 * nadp / 2 + w43 * nadph / 3 + w48 * phos / 5 + w53 * thr / 3 + w58) + w77 * tanh(w4 * adp / 5 + w9 * asa / 0.1 + w14 * asp / 3 + w19 * aspp / 0.01 + w24 * atp / 15 + w29 * hs / 0.3 + w34 * hsp / 0.15 + w39 * nadp / 2 + w44 * nadph / 3 + w49 * phos / 5 + w54 * thr / 3 + w59) + w82 * tanh(w5 * adp / 5 + w10 * asa / 0.1 + w15 * asp / 3 + w20 * aspp / 0.01 + w25 * atp / 15 + w30 * hs / 0.3 + w35 * hsp / 0.15 + w40 * nadp / 2 + w45 * nadph / 3 + w50 * phos / 5 + w55 * thr / 3 + w60) + w87) + w110 * tanh(w63 * tanh(w1 * adp / 5 + w6 * asa / 0.1 + w11 * asp / 3 + w16 * aspp / 0.01 + w21 * atp / 15 + w26 * hs / 0.3 + w31 * hsp / 0.15 + w36 * nadp / 2 + w41 * nadph / 3 + w46 * phos / 5 + w51 * thr / 3 + w56) + w68 * tanh(w2 * adp / 5 + w7 * asa / 0.1 + w12 * asp / 3 + w17 * aspp / 0.01 + w22 * atp / 15 + w27 * hs / 0.3 + w32 * hsp / 0.15 + w37 * nadp / 2 + w42 * nadph / 3 + w47 * phos / 5 + w52 * thr / 3 + w57) + w73 * tanh(w3 * adp / 5 + w8 * asa / 0.1 + w13 * asp / 3 + w18 * aspp / 0.01 + w23 * atp / 15 + w28 * hs / 0.3 + w33 * hsp / 0.15 + w38 * nadp / 2 + w43 * nadph / 3 + w48 * phos / 5 + w53 * thr / 3 + w58) + w78 * tanh(w4 * adp / 5 + w9 * asa / 0.1 + w14 * asp / 3 + w19 * aspp / 0.01 + w24 * atp / 15 + w29 * hs / 0.3 + w34 * hsp / 0.15 + w39 * nadp / 2 + w44 * nadph / 3 + w49 * phos / 5 + w54 * thr / 3 + w59) + w83 * tanh(w5 * adp / 5 + w10 * asa / 0.1 + w15 * asp / 3 + w20 * aspp / 0.01 + w25 * atp / 15 + w30 * hs / 0.3 + w35 * hsp / 0.15 + w40 * nadp / 2 + w45 * nadph / 3 + w50 * phos / 5 + w55 * thr / 3 + w60) + w88) + w117 * tanh(w64 * tanh(w1 * adp / 5 + w6 * asa / 0.1 + w11 * asp / 3 + w16 * aspp / 0.01 + w21 * atp / 15 + w26 * hs / 0.3 + w31 * hsp / 0.15 + w36 * nadp / 2 + w41 * nadph / 3 + w46 * phos / 5 + w51 * thr / 3 + w56) + w69 * tanh(w2 * adp / 5 + w7 * asa / 0.1 + w12 * asp / 3 + w17 * aspp / 0.01 + w22 * atp / 15 + w27 * hs / 0.3 + w32 * hsp / 0.15 + w37 * nadp / 2 + w42 * nadph / 3 + w47 * phos / 5 + w52 * thr / 3 + w57) + w74 * tanh(w3 * adp / 5 + w8 * asa / 0.1 + w13 * asp / 3 + w18 * aspp / 0.01 + w23 * atp / 15 + w28 * hs / 0.3 + w33 * hsp / 0.15 + w38 * nadp / 2 + w43 * nadph / 3 + w48 * phos / 5 + w53 * thr / 3 + w58) + w79 * tanh(w4 * adp / 5 + w9 * asa / 0.1 + w14 * asp / 3 + w19 * aspp / 0.01 + w24 * atp / 15 + w29 * hs / 0.3 + w34 * hsp / 0.15 + w39 * nadp / 2 + w44 * nadph / 3 + w49 * phos / 5 + w54 * thr / 3 + w59) + w84 * tanh(w5 * adp / 5 + w10 * asa / 0.1 + w15 * asp / 3 + w20 * aspp / 0.01 + w25 * atp / 15 + w30 * hs / 0.3 + w35 * hsp / 0.15 + w40 * nadp / 2 + w45 * nadph / 3 + w50 * phos / 5 + w55 * thr / 3 + w60) + w89) + w124 * tanh(w65 * tanh(w1 * adp / 5 + w6 * asa / 0.1 + w11 * asp / 3 + w16 * aspp / 0.01 + w21 * atp / 15 + w26 * hs / 0.3 + w31 * hsp / 0.15 + w36 * nadp / 2 + w41 * nadph / 3 + w46 * phos / 5 + w51 * thr / 3 + w56) + w70 * tanh(w2 * adp / 5 + w7 * asa / 0.1 + w12 * asp / 3 + w17 * aspp / 0.01 + w22 * atp / 15 + w27 * hs / 0.3 + w32 * hsp / 0.15 + w37 * nadp / 2 + w42 * nadph / 3 + w47 * phos / 5 + w52 * thr / 3 + w57) + w75 * tanh(w3 * adp / 5 + w8 * asa / 0.1 + w13 * asp / 3 + w18 * aspp / 0.01 + w23 * atp / 15 + w28 * hs / 0.3 + w33 * hsp / 0.15 + w38 * nadp / 2 + w43 * nadph / 3 + w48 * phos / 5 + w53 * thr / 3 + w58) + w80 * tanh(w4 * adp / 5 + w9 * asa / 0.1 + w14 * asp / 3 + w19 * aspp / 0.01 + w24 * atp / 15 + w29 * hs / 0.3 + w34 * hsp / 0.15 + w39 * nadp / 2 + w44 * nadph / 3 + w49 * phos / 5 + w54 * thr / 3 + w59) + w85 * tanh(w5 * adp / 5 + w10 * asa / 0.1 + w15 * asp / 3 + w20 * aspp / 0.01 + w25 * atp / 15 + w30 * hs / 0.3 + w35 * hsp / 0.15 + w40 * nadp / 2 + w45 * nadph / 3 + w50 * phos / 5 + w55 * thr / 3 + w60) + w90) + w131
- vtsyr = w97 * tanh(w61 * tanh(w1 * adp / 5 + w6 * asa / 0.1 + w11 * asp / 3 + w16 * aspp / 0.01 + w21 * atp / 15 + w26 * hs / 0.3 + w31 * hsp / 0.15 + w36 * nadp / 2 + w41 * nadph / 3 + w46 * phos / 5 + w51 * thr / 3 + w56) + w66 * tanh(w2 * adp / 5 + w7 * asa / 0.1 + w12 * asp / 3 + w17 * aspp / 0.01 + w22 * atp / 15 + w27 * hs / 0.3 + w32 * hsp / 0.15 + w37 * nadp / 2 + w42 * nadph / 3 + w47 * phos / 5 + w52 * thr / 3 + w57) + w71 * tanh(w3 * adp / 5 + w8 * asa / 0.1 + w13 * asp / 3 + w18 * aspp / 0.01 + w23 * atp / 15 + w28 * hs / 0.3 + w33 * hsp / 0.15 + w38 * nadp / 2 + w43 * nadph / 3 + w48 * phos / 5 + w53 * thr / 3 + w58) + w76 * tanh(w4 * adp / 5 + w9 * asa / 0.1 + w14 * asp / 3 + w19 * aspp / 0.01 + w24 * atp / 15 + w29 * hs / 0.3 + w34 * hsp / 0.15 + w39 * nadp / 2 + w44 * nadph / 3 + w49 * phos / 5 + w54 * thr / 3 + w59) + w81 * tanh(w5 * adp / 5 + w10 * asa / 0.1 + w15 * asp / 3 + w20 * aspp / 0.01 + w25 * atp / 15 + w30 * hs / 0.3 + w35 * hsp / 0.15 + w40 * nadp / 2 + w45 * nadph / 3 + w50 * phos / 5 + w55 * thr / 3 + w60) + w86) + w104 * tanh(w62 * tanh(w1 * adp / 5 + w6 * asa / 0.1 + w11 * asp / 3 + w16 * aspp / 0.01 + w21 * atp / 15 + w26 * hs / 0.3 + w31 * hsp / 0.15 + w36 * nadp / 2 + w41 * nadph / 3 + w46 * phos / 5 + w51 * thr / 3 + w56) + w67 * tanh(w2 * adp / 5 + w7 * asa / 0.1 + w12 * asp / 3 + w17 * aspp / 0.01 + w22 * atp / 15 + w27 * hs / 0.3 + w32 * hsp / 0.15 + w37 * nadp / 2 + w42 * nadph / 3 + w47 * phos / 5 + w52 * thr / 3 + w57) + w72 * tanh(w3 * adp / 5 + w8 * asa / 0.1 + w13 * asp / 3 + w18 * aspp / 0.01 + w23 * atp / 15 + w28 * hs / 0.3 + w33 * hsp / 0.15 + w38 * nadp / 2 + w43 * nadph / 3 + w48 * phos / 5 + w53 * thr / 3 + w58) + w77 * tanh(w4 * adp / 5 + w9 * asa / 0.1 + w14 * asp / 3 + w19 * aspp / 0.01 + w24 * atp / 15 + w29 * hs / 0.3 + w34 * hsp / 0.15 + w39 * nadp / 2 + w44 * nadph / 3 + w49 * phos / 5 + w54 * thr / 3 + w59) + w82 * tanh(w5 * adp / 5 + w10 * asa / 0.1 + w15 * asp / 3 + w20 * aspp / 0.01 + w25 * atp / 15 + w30 * hs / 0.3 + w35 * hsp / 0.15 + w40 * nadp / 2 + w45 * nadph / 3 + w50 * phos / 5 + w55 * thr / 3 + w60) + w87) + w111 * tanh(w63 * tanh(w1 * adp / 5 + w6 * asa / 0.1 + w11 * asp / 3 + w16 * aspp / 0.01 + w21 * atp / 15 + w26 * hs / 0.3 + w31 * hsp / 0.15 + w36 * nadp / 2 + w41 * nadph / 3 + w46 * phos / 5 + w51 * thr / 3 + w56) + w68 * tanh(w2 * adp / 5 + w7 * asa / 0.1 + w12 * asp / 3 + w17 * aspp / 0.01 + w22 * atp / 15 + w27 * hs / 0.3 + w32 * hsp / 0.15 + w37 * nadp / 2 + w42 * nadph / 3 + w47 * phos / 5 + w52 * thr / 3 + w57) + w73 * tanh(w3 * adp / 5 + w8 * asa / 0.1 + w13 * asp / 3 + w18 * aspp / 0.01 + w23 * atp / 15 + w28 * hs / 0.3 + w33 * hsp / 0.15 + w38 * nadp / 2 + w43 * nadph / 3 + w48 * phos / 5 + w53 * thr / 3 + w58) + w78 * tanh(w4 * adp / 5 + w9 * asa / 0.1 + w14 * asp / 3 + w19 * aspp / 0.01 + w24 * atp / 15 + w29 * hs / 0.3 + w34 * hsp / 0.15 + w39 * nadp / 2 + w44 * nadph / 3 + w49 * phos / 5 + w54 * thr / 3 + w59) + w83 * tanh(w5 * adp / 5 + w10 * asa / 0.1 + w15 * asp / 3 + w20 * aspp / 0.01 + w25 * atp / 15 + w30 * hs / 0.3 + w35 * hsp / 0.15 + w40 * nadp / 2 + w45 * nadph / 3 + w50 * phos / 5 + w55 * thr / 3 + w60) + w88) + w118 * tanh(w64 * tanh(w1 * adp / 5 + w6 * asa / 0.1 + w11 * asp / 3 + w16 * aspp / 0.01 + w21 * atp / 15 + w26 * hs / 0.3 + w31 * hsp / 0.15 + w36 * nadp / 2 + w41 * nadph / 3 + w46 * phos / 5 + w51 * thr / 3 + w56) + w69 * tanh(w2 * adp / 5 + w7 * asa / 0.1 + w12 * asp / 3 + w17 * aspp / 0.01 + w22 * atp / 15 + w27 * hs / 0.3 + w32 * hsp / 0.15 + w37 * nadp / 2 + w42 * nadph / 3 + w47 * phos / 5 + w52 * thr / 3 + w57) + w74 * tanh(w3 * adp / 5 + w8 * asa / 0.1 + w13 * asp / 3 + w18 * aspp / 0.01 + w23 * atp / 15 + w28 * hs / 0.3 + w33 * hsp / 0.15 + w38 * nadp / 2 + w43 * nadph / 3 + w48 * phos / 5 + w53 * thr / 3 + w58) + w79 * tanh(w4 * adp / 5 + w9 * asa / 0.1 + w14 * asp / 3 + w19 * aspp / 0.01 + w24 * atp / 15 + w29 * hs / 0.3 + w34 * hsp / 0.15 + w39 * nadp / 2 + w44 * nadph / 3 + w49 * phos / 5 + w54 * thr / 3 + w59) + w84 * tanh(w5 * adp / 5 + w10 * asa / 0.1 + w15 * asp / 3 + w20 * aspp / 0.01 + w25 * atp / 15 + w30 * hs / 0.3 + w35 * hsp / 0.15 + w40 * nadp / 2 + w45 * nadph / 3 + w50 * phos / 5 + w55 * thr / 3 + w60) + w89) + w125 * tanh(w65 * tanh(w1 * adp / 5 + w6 * asa / 0.1 + w11 * asp / 3 + w16 * aspp / 0.01 + w21 * atp / 15 + w26 * hs / 0.3 + w31 * hsp / 0.15 + w36 * nadp / 2 + w41 * nadph / 3 + w46 * phos / 5 + w51 * thr / 3 + w56) + w70 * tanh(w2 * adp / 5 + w7 * asa / 0.1 + w12 * asp / 3 + w17 * aspp / 0.01 + w22 * atp / 15 + w27 * hs / 0.3 + w32 * hsp / 0.15 + w37 * nadp / 2 + w42 * nadph / 3 + w47 * phos / 5 + w52 * thr / 3 + w57) + w75 * tanh(w3 * adp / 5 + w8 * asa / 0.1 + w13 * asp / 3 + w18 * aspp / 0.01 + w23 * atp / 15 + w28 * hs / 0.3 + w33 * hsp / 0.15 + w38 * nadp / 2 + w43 * nadph / 3 + w48 * phos / 5 + w53 * thr / 3 + w58) + w80 * tanh(w4 * adp / 5 + w9 * asa / 0.1 + w14 * asp / 3 + w19 * aspp / 0.01 + w24 * atp / 15 + w29 * hs / 0.3 + w34 * hsp / 0.15 + w39 * nadp / 2 + w44 * nadph / 3 + w49 * phos / 5 + w54 * thr / 3 + w59) + w85 * tanh(w5 * adp / 5 + w10 * asa / 0.1 + w15 * asp / 3 + w20 * aspp / 0.01 + w25 * atp / 15 + w30 * hs / 0.3 + w35 * hsp / 0.15 + w40 * nadp / 2 + w45 * nadph / 3 + w50 * phos / 5 + w55 * thr / 3 + w60) + w90) + w132

Parameters
vm11 = 0.15; keqak = 0.00064; k11 = 0.97; k1thr = 0.167; nak1 = 4.09; alpha = 2.47; k1aspp = 0.017; k1atp = 0.98; k1adp = 0.25; vm13 = 0.0722; lys = 0.46; k1lys = 0.391
nak3 = 2.8; k13 = 0.32; k13aspp = 0.017; k13atp = 0.22; k13adp = 0.25; vm2f = 0.1812; k2eq = 56.415; k2aspp = 0.022; k2asa = 0.11; k2p = 10; k2nadph = 0.029; k2nadp = 0.144
katpase = 4.1e-05; prot = 202; vm3f = 1.001; k3eq = 3162.28; k3thr = 0.097; nhdh1 = 1.41; alpha3 = 3.93; k3asa = 0.24; k3hs = 3.39; k3nadph = 0.037; k3nadp = 0.067; vm4f = 0.1
lys1 = 0.46; k4lys = 9.45; k4atp = 0.072; k4ihs = 4.7; k4hs = 0.11; k4thr = 1.09; k4iatp = 4.35; knadph = 5.4e-06; prot1 = 202; vm5 = 0.0434; k5hsp = 0.31; w1 = -0.165947
w2 = -0.375132; w3 = 0.391501; w4 = 0.402641; w5 = -0.14775; w6 = -1.21814; w7 = -0.126318; w8 = -1.571; w9 = -0.660741; w10 = 0.0336011; w11 = 0.0218276; w12 = 0.289154; w13 = -0.170165
w14 = 0.454083; w15 = -0.770451; w16 = -0.0696095; w17 = 0.366576; w18 = 0.425185; w19 = -1.28241; w20 = 0.934111; w21 = -0.0495389; w22 = 0.166467; w23 = -0.163567; w24 = 0.180513; w25 = -0.115207
w26 = 0.317329; w27 = 0.755424; w28 = 0.523643; w29 = 0.00149531; w30 = 0.0510645; w31 = -0.0767757; w32 = -0.0897544; w33 = 0.187574; w34 = -0.341036; w35 = 0.243445; w36 = 0.501274; w37 = -0.645099
w38 = -0.648334; w39 = 0.67483; w40 = -0.175065; w41 = 0.107033; w42 = 0.541902; w43 = -0.464163; w44 = -0.417166; w45 = 0.220068; w46 = -0.105369; w47 = -0.434954; w48 = -0.0208629; w49 = 0.133869
w50 = -0.668935; w51 = -0.0956203; w52 = 0.0917885; w53 = 0.209597; w54 = 0.877677; w55 = -0.507522; w56 = -0.00964337; w57 = 0.537332; w58 = -0.239422; w59 = 0.475219; w60 = -0.429724; w61 = 0.0733342
w62 = -0.836352; w63 = 0.359801; w64 = -0.220513; w65 = 0.0482274; w66 = -0.230088; w67 = 0.472389; w68 = 0.223702; w69 = -0.00380036; w70 = -0.0561392; w71 = -0.141973; w72 = -0.257719; w73 = 1.01989
w74 = -0.468846; w75 = -0.321715; w76 = 0.395901; w77 = -0.641949; w78 = -1.19724; w79 = 0.579587; w80 = 0.245438; w81 = 0.494922; w82 = -0.0611161; w83 = -0.426005; w84 = 0.0715532; w85 = 0.0517778
w86 = 1.06605; w87 = 0.976808; w88 = -0.327411; w89 = -0.114462; w90 = -0.193447; w91 = -0.137045; w92 = -0.140707; w93 = -0.146004; w94 = -0.660655; w95 = -0.453456; w96 = -0.373911; w97 = 0.00666997
w98 = -0.0123841; w99 = -0.00532693; w100 = -0.00743269; w101 = 0.0496069; w102 = 0.400632; w103 = 0.0531599; w104 = 0.0591218; w105 = 0.8288; w106 = -0.110784; w107 = -0.38002; w108 = -0.173732; w109 = 0.313884
w110 = 0.102926; w111 = -0.00405627; w112 = 0.497268; w113 = -0.276029; w114 = -0.130395; w115 = 0.308434; w116 = 0.00936251; w117 = 0.273207; w118 = 0.370698; w119 = 0.119018; w120 = 0.0824877; w121 = -0.0351845
w122 = 0.338836; w123 = 1.92471; w124 = 0.417204; w125 = -0.0871091; w126 = 0.586838; w127 = 0.147798; w128 = -0.145884; w129 = 0.113522; w130 = 0.133832; w131 = 0.148477; w132 = -0.221102